MNXR99376: Beta oxidation of long chain fatty acid (odd chain)

Reaction: NADH + acetyl-CoA + FADH2 + C7:0 fatty acyl-coa = FAD + C9:0 fatty acyl-coa + CoA + NAD(+) + H2O
Not balanced or not checked.
Compounds:
- NADH (MNXM10; chebi:57945), C21H27N7O14P2, charge -2, SMILES NC(=O)C1=CN([C@@H]2O[C@H](COP(=O)([O-])OP(=O)([O-])OC[C@H]3O[C@@H](N4C=NC5=C4N=CN=C5N)[C@H](O)[C@@H]3O)[C@@H](O)[C@H]2O)C=CC1
- acetyl-CoA (MNXM1104266; chebi:57288), C23H34N7O17P3S, charge -4, SMILES CC(=O)SCCNC(=O)CCNC(=O)[C@H](O)C(C)(C)COP(=O)([O-])OP(=O)([O-])OC[C@H]1O[C@@H](N2C=NC3=C2N=CN=C3N)[C@H](O)[C@@H]1OP(=O)([O-])[O-]
- FADH2 (MNXM1105762; chebi:58307), C27H33N9O15P2, charge -2, SMILES CC1=CC2=C(C=C1C)N(C[C@H](O)[C@H](O)[C@H](O)COP(=O)([O-])OP(=O)([O-])OC[C@H]1O[C@@H](N3C=NC4=C3N=CN=C4N)[C@H](O)[C@@H]1O)C1=C(N2)C(=O)NC(=O)N1
- C7:0 fatty acyl-coa (MNXM164653; biggM:c70coa)
- FAD (MNXM1364149; chebi:57692), C27H33N9O15P2, charge 0, SMILES CC1=CC2=C(C=C1C)N(C[C@H](O)[C@H](O)[C@H](O)COP(=O)(O)OP(=O)(O)OC[C@H]1O[C@@H](N3C=NC4=C3N=CN=C4N)[C@H](O)[C@@H]1O)C1=NC(=O)NC(=O)C1=N2
- C9:0 fatty acyl-coa (MNXM164656; biggM:c90coa)
- CoA (MNXM727276; chebi:57287), C21H32N7O16P3S, charge -4, SMILES CC(C)(COP(=O)([O-])OP(=O)([O-])OC[C@H]1O[C@@H](N2C=NC3=C2N=CN=C3N)[C@H](O)[C@@H]1OP(=O)([O-])[O-])[C@@H](O)C(=O)NCCC(=O)NCCS
- NAD(+) (MNXM8; chebi:57540), C21H26N7O14P2, charge -1, SMILES NC(=O)C1=CC=C[N+]([C@@H]2O[C@H](COP(=O)([O-])OP(=O)([O-])OC[C@H]3O[C@@H](N4C=NC5=C4N=CN=C5N)[C@H](O)[C@@H]3O)[C@@H](O)[C@H]2O)=C1
- H2O (WATER; mnx:WATER), H2O, charge 0, SMILES [H]O[H]

The same reaction in each source database:
- BiGG FAOXC9070m (Beta oxidation of long chain fatty acid (odd chain)): Acetyl-CoA + Flavin adenine dinucleotide reduced + H+ + Nicotinamide adenine dinucleotide - reduced + C7:0 fatty acyl-coa = Coenzyme A + Flavin adenine dinucleotide oxidized + H2O H2O + Nicotinamide adenine dinucleotide + C9:0 fatty acyl-coa
